ModelSEED model template for microbial. Each reaction is followed by the functional roles that bring it into a model.

H+ + 5-hydroxy-2-methyl-2-(4-methylpent-3-enyl)-7-pentyl-chromene-6-carboxylic acid => CO2 + Cannabichromene (rxn24484; gapfilling)
Neryl diphosphate + 2,4-dihydroxy-6-pentylbenzoic acid => PPi + CBNRA (rxn24485; gapfilling)
Acetyl-CoA + 12 H+ + 5 Malonyl-CoA => 2 H2O + 6 CoA + 5 CO2 + 2,4-dihydroxy-6-pentylbenzoic acid (rxn24486; gapfilling)
Acetyl-CoA + Neu5Ac => CoA + N-Acetyl-9-O-acetylneuraminate (rxn24487; gapfilling)
CBNRA => 2 H+ + 5-hydroxy-2-methyl-2-(4-methylpent-3-enyl)-7-pentyl-chromene-6-carboxylic acid (rxn24489; gapfilling)
UDP-N-acetylglucosamine + MANNOSYL-ETCETERA-MANNOSYL-R <=> UDP + H+ + ACETYL-GLUCOSAMINYL-ETCETERA-MANNOSYL-R (rxn24490; gapfilling)
UDP-N-acetylglucosamine + DI-N-ACETYL-BETA-D-GLUCOSAMINYL <=> UDP + H+ + TRI-N-ACETYL-BETA-D-GLUCOSAMINYL (rxn24491; gapfilling)
UDP-N-acetylglucosamine + GLUCOSAMINYL-ETCETERA-MANNOSYL-R <=> UDP + GLUCOSAMINYL-14-ETCETERA-MANNOSYL-R (rxn24492; gapfilling)
NADPH + O2 + H+ + delta5-Avenasterol => H2O + NADP + (22alpha)-hydroxy-isofucosterol (rxn24494; gapfilling)
2 O2 + beta-Carotene => 2 beta-Ionone + 4,9-dimethyldodeca-2,4,6,8,10-pentaene-1,12-dial (rxn24496; gapfilling)
2 O2 + Lutein => 3-hydroxy-9-apo-delta-caroten-9-one + 3-hydroxy-9-apo-beta-caroten-9-one + 4,9-dimethyldodeca-2,4,6,8,10-pentaene-1,12-dial (rxn24497; gapfilling)
H2O + Acyl-[acyl-carrier protein] <=> ACP + Fatty-Acids (rxn24506; gapfilling)
O2 + H+ + Stearoyl-[acyl-carrier protein] + Reduced-ferredoxins <=> 2 H2O + Oleoyl-ACPs + Oxidized-ferredoxins (rxn24508; gapfilling)
ATP + CoA + Long-Chain-Fatty-Acids <=> PPi + AMP + H+ + Fatty-Acyl-CoA (rxn24510; gapfilling)
4alpha-hydroxy-5,6,7,8-tetrahydrobiopterin <=> H2O + BIOPTERIN (rxn24515; gapfilling)
dGTP + Depurinated-DNA <=> Deoxyribose triphosphate + DNA-N (rxn24517; gapfilling)
NADP + TRANS-D2-ENOYL-COA <=> NADPH + H+ + TETRADEHYDROACYL-COA (rxn24518; gapfilling)
H2O + Propionyl-CoA => CoA + H+ + Propionate (rxn24522; gapfilling)
H2O + Diacylglycerides <=> Carboxylates + Monoacylglycerols (rxn24525; gapfilling)
H2O + Triacylglycerols <=> H+ + Carboxylates + Diacylglycerides (rxn24526; gapfilling)
H2O + Monoacylglycerols <=> Glycerol + Carboxylates (rxn24527; gapfilling)
3-phosphoadenylylsulfate + CHONDROITIN-4-SULFATE <=> Adenosine 3-5-bisphosphate + H+ + CHONDROITIN-46-DISULFATE (rxn24530; gapfilling)
Quinate + NAD-P-OR-NOP <=> H+ + 5-Dehydroquinate + NADH-P-OR-NOP (rxn24537; gapfilling)
GDP-mannose + Heteroglycans <=> GDP + 3-Alpha-Mannosyl-Heteroglycans (rxn24550; gapfilling)
O2 + 2-Oxoglutarate + Dihydroflavonols <=> H2O + CO2 + Succinate + H+ + Flavonols (rxn24553; gapfilling)
IdB 1027 + UDP-GLUCOSE <=> UDP + H+ + cyanidin 5-O-beta-D-glucoside (rxn24556; gapfilling)
cyanidin 5-O-beta-D-glucoside + UDP-GLUCOSE <=> UDP + cyanidin-3,5-diglucoside (rxn24558; gapfilling)
Sulfuretin + UDP-GLUCOSE <=> UDP + H+ + sulfuretin 6-glucoside (rxn24568; gapfilling)
zeta-Carotene + Acceptor <=> Neurosporene + Donor-H2 (rxn24570; gapfilling)
O2 + epsilon,epsilon-carotene-3-diol + Donor-H2 <=> H2O + Lactucaxanthin + Acceptor (rxn24573; gapfilling)
O2 + 4-Methylcatechol => H+ + 2-Hydroxy-6-oxo-hept-2,4-dienoate (rxn24579; gapfilling)
H2O + S-(4-methylthiobutylhydroximoyl)-L-cysteine => NH3 + Pyruvate + H+ + 4-Methylthiobutylthiohydroximate (rxn24582; gapfilling)
pyrrocorphinate + Donor-H2 <=> Acceptor + dihydrocorphinate (rxn24588; gapfilling)
dihydrocorphinate + Donor-H2 <=> Acceptor + tetrahydrocorphinate (rxn24589; gapfilling)
tetrahydrocorphinate <=> factor F430 seco-precursor (rxn24590; gapfilling)
H+ + factor F430 seco-precursor <=> H2O + Factor F430 (rxn24591; gapfilling)
H2O2 + Heme <=> Heme D (rxn24592; gapfilling)
Glyceraldehyde3-phosphate => Phosphate + enolaldehyde (rxn24594; gapfilling)
GTP + L-Lactate => GDP + H+ + (2S)-2-phospholactate (rxn24595; gapfilling)
GTP + H+ + (2S)-2-phospholactate <=> PPi + lactyl-(2)-diphospho-(5')-guanosine (rxn24596; gapfilling)
L-Glutamate + GTP + Coenzyme F420-0 => Phosphate + GDP + H+ + coenzyme gamma-F420-1 (rxn24597; gapfilling)
L-Glutamate + GTP + coenzyme gamma-F420-1 => Phosphate + GDP + H+ + coenzyme F420-2 (rxn24598; gapfilling)
ATP + L-Glutamate + coenzyme F420-2 => ADP + Phosphate + H+ + coenzyme alpha-F420-3 (rxn24604; gapfilling)
H+ + Methanol + MTAC <=> H2O + METHYL-MTAC (rxn24606; gapfilling)
CoM + METHYL-MTAC <=> H+ + Methyl CoM + MTAC (rxn24607; gapfilling)
H+ + Methanamine + MtmC-Proteins <=> NH3 + Methylated-MtmC-Proteins (rxn24608; gapfilling)
CoM + Methylated-MtmC-Proteins <=> H+ + Methyl CoM + MtmC-Proteins (rxn24609; gapfilling)
H+ + (CH3)3N + MttC-Proteins <=> (CH3)2NH + Methylated-MttC-Proteins (rxn24612; gapfilling)
CoM + Methylated-MttC-Proteins <=> H+ + Methyl CoM + MttC-Proteins (rxn24613; gapfilling)
Methanophenazine + Reduced-Factor-F420 <=> Dihydromethanophenazine + Oxidized-Factor-F420 (rxn24614; gapfilling)
H2O + Phosphoenolpyruvate + Glycerone-phosphate <=> methanofuran biosynththesis intermediate MF1 (rxn24618; gapfilling)
methanofuran biosynththesis intermediate MF1 => Phosphate + methanofuran biosynththesis intermediate MF2 (rxn24619; gapfilling)
methanofuran biosynththesis intermediate MF2 <=> H2O + methanofuran biosynththesis intermediate MF3 (rxn24620; gapfilling)
methanofuran biosynththesis intermediate MF3 => phosphate-ester-of-dihydrofuran (rxn24621; gapfilling)
phosphate-ester-of-dihydrofuran => H2O + 2,4-substituted-furan phosphate (rxn24622; gapfilling)
H2O + Acetyl-CoA + trans-homoaconitate => CoA + H+ + pentane-1,3,4,5-tetracarboxylate (rxn24623; gapfilling)
H2O + hexane-6-keto-1,3,4,6-tetracarboxylate => CO2 + 2 H+ + pentane-1,3,4,5-tetracarboxylate (rxn24624; gapfilling)
hexane-6-ol-1,3,4,6-tetracarboxylate => 2 H+ + hexane-6-keto-1,3,4,6-tetracarboxylate (rxn24625; gapfilling)
ATP + H+ + 2,4-substituted-furan phosphate + NADH-P-OR-NOP <=> ADP + Phosphate + 2-furaldehyde phosphate + NAD-P-OR-NOP (rxn24627; gapfilling)
Amino-Acids-20 + 2-furaldehyde phosphate <=> 2-Oxo-carboxylates + 2-methylamine-furan phosphate (rxn24630; gapfilling)
Phosphate + p-(beta-aminoethyl)phenoxy-methyl-2-(aminomethyl)furan => Tyramine + 2-methylamine-furan phosphate (rxn24631; gapfilling)
L-Glutamate + p-(beta-aminoethyl)phenoxy-methyl-2-(aminomethyl)furan <=> H2O + 4-[N-gamma-L-glutamyl-)-p-(beta-aminoethyl)phenoxy-methyl]-2-(aminomethyl)furan (rxn24632; gapfilling)
L-Glutamate + 4-[N-gamma-L-glutamyl-)-p-(beta-aminoethyl)phenoxy-methyl]-2-(aminomethyl)furan <=> H2O + 4-[N-gamma-L-glutamyl-gamma-L-glutamyl-)-p-(beta-aminoethyl)phenoxy-methyl]-2-(aminomethyl)furan (rxn24633; gapfilling)
HTCA + 4-[N-gamma-L-glutamyl-gamma-L-glutamyl-)-p-(beta-aminoethyl)phenoxy-methyl]-2-(aminomethyl)furan <=> H2O + Methanofurans (rxn24634; gapfilling)
H+ + PRPP + ABEE => CO2 + PPi + 4-(beta-D-ribofuranosyl)aminobenzene-5'-phosphate (rxn24636; gapfilling)
H+ + Methyl sulfide + MtsB-Proteins <=> MTTL + Methylated-MtsB-Proteins (rxn24637; gapfilling)
CoM + Methylated-MtsB-Proteins <=> H+ + Methyl CoM + MtsB-Proteins (rxn24638; gapfilling)
MTTL + MtsB-Proteins <=> H2S + Methylated-MtsB-Proteins (rxn24639; gapfilling)
H+ + 3-Methylthiopropionate + MtsB-Proteins <=> 3-mercaptopropanoic acid + Methylated-MtsB-Proteins (rxn24640; gapfilling)
H+ + artilacer + MtqC-Proteins <=> (CH3)3N + Methylated-MtqC-Proteins (rxn24641; gapfilling)
CoM + Methylated-MtqC-Proteins <=> H+ + Methyl CoM + MtqC-Proteins (rxn24642; gapfilling)
THIOHYDROXIMATE-O-SULFATES <=> ISOTHIOCYANATES (rxn24644; gapfilling)
CDPDIACYLGLYCEROL + L-1-PHOSPHATIDYL-GLYCEROL <=> CMP + H+ + CARDIOLIPIN (rxn24650; gapfilling)
H2S + 2 Cytochromes-C-Oxidized <=> H+ + S + 2 Cytochromes-C-Reduced (rxn24656; gapfilling)
delta1-Piperideine-2-carboxylate => D-Lysine (rxn24658; gapfilling)
Glutarate => 2-Oxoadipate (rxn24659; gapfilling)
Cyanidin 3-O-glucoside + UDP-GLUCOSE <=> UDP + H+ + cyanidin-3,5-diglucoside (rxn24660; gapfilling)
UDP-glucose + Cyanidin 3-O-glucoside <=> UDP + H+ + cyanidin-3,5-diglucoside (rxn24661; gapfilling)
GSH + S <=> S-Sulfanylglutathione (rxn24663; gapfilling)
H2O + NADP + 5-Oxopentanoate <=> NADPH + 2 H+ + Glutarate (rxn24668; gapfilling)
O2 + beta-Carotene + Donor-H2 <=> H2O + 2 H+ + Echinenone + Acceptor (rxn24669; gapfilling)
O2 + Echinenone + Donor-H2 <=> H2O + 2 H+ + Canthaxanthin + Acceptor (rxn24670; gapfilling)
2 H2O + beta-Carotene => 4 H+ + 4,4'-dihydro-beta,beta-carotene (rxn24675; gapfilling)
beta-Carotene => 4 H+ + 3,4,3',4'-tetradehydro-beta,beta-carotene (rxn24677; gapfilling)
H2S2O3 + 2 Thiols <=> H+ + Sulfite + H2S + Disulfides (rxn24684; gapfilling)
delphinidin 3-O-(6''-O-malonyl)-beta-glucoside + UDP-GLUCOSE <=> UDP + H+ + Delphinidin 3-O-(6''-O-malonyl)-beta-glucoside-3'-O-beta-glucoside (rxn24690; gapfilling)
Delphinidin 3-O-(6''-O-malonyl)-beta-glucoside-3'-O-beta-glucoside + UDP-GLUCOSE => UDP + H+ + Ternatin C5 (rxn24692; gapfilling)
L-Proline + Acceptor <=> H+ + 1-Pyrroline-5-carboxylate + Donor-H2 (rxn24693; gapfilling)
H2O + ATP + L-Glutamine + Sirohydrochlorin <=> ADP + Phosphate + L-Glutamate + H+ + siroamide (rxn24695; gapfilling)
Fe+2 + siroamide <=> 2 H+ + siroheme amide (rxn24696; gapfilling)
O2 + Echinenone + Donor-H2 <=> H2O + Acceptor + 3-hydroxy-4-keto-beta,beta-carotene (rxn24697; gapfilling)
O2 + 4-ketotorulene + Donor-H2 <=> H2O + Acceptor + 3-hydroxy-3'-4'-didehydro-beta,psi-caroten-4-one (rxn24700; gapfilling)
4 H2O + O2 + 5 S <=> 4 H+ + Sulfite + 2 H2S + H2S2O3 (rxn24706; gapfilling)
Delphin + UDP-GLUCOSE <=> UDP + H+ + Delphinidin 3,5,3'-triglucoside (rxn24708; gapfilling)
delphinidin 3-O-glucosyl-5-O-caffeoylglucoside + UDP-GLUCOSE <=> UDP + H+ + delphinidin 3-O-glucosyl-5-O-caffeoylglucoside-3'-O-glucoside (rxn24711; gapfilling)
H2O2 + 2-Oxo-6-aminocaproate => H2O + CO2 + 5-Aminopentanoate (rxn24718; gapfilling)
NADH + O2 + 2 H+ + Carbon disulfide <=> H2O + NAD + H2S + Carbonyl sulfide (rxn24741; gapfilling)
2-(indole-3-yl)-4,5-dihydro-1,3-thiazole-4-carboxylic acid => CO2 + H+ + 3-thiazol-2'-yl-indole (rxn24742; gapfilling)
1-(9Z,12Z-octadecadienoyl)-2-hexadecanoyl-3-O-beta-D-galactosyl-sn-glycerol <=> 2 H+ + 1-(9Z,12Z,15Z-octadecatrienoyl)-2-hexadecanoyl-3-O-beta-D-galactosyl-sn-glycerol (rxn24763; gapfilling)
1-(9Z-octadecenoyl)-2-(7Z-hexadecenoyl)-3-O-beta-D-galactosyl-sn-glycerol, <=> 2 H+ + 1-(9Z,12Z-octadecadienoyl)-2-(7Z-hexadecenoyl)-3-O-beta-D-galactosyl-sn-glycerol (rxn24765; gapfilling)
1-(9Z,12Z-octadecadienoyl)-2-(7Z-hexadecenoyl)-3-O-beta-D-galactosyl-sn-glycerol <=> 2 H+ + 1-(9Z,12Z,15Z-octadecatrienoyl)-2-(7Z-hexadecenoyl)-3-O-beta-D-galactosyl-sn-glycerol (rxn24767; gapfilling)
1-(9Z-octadecenoyl)-2-(7Z,10Z-hexadecadienoyl)-3-O-beta-D-galactosyl-sn-glycerol <=> 2 H+ + 1-(9Z,12Z-octadecadienoyl)-2-(7Z,10Z-hexadecadienoyl)-3-O-beta-D-galactosyl-sn-glycerol (rxn24769; gapfilling)
1-(9Z,12Z-octadecadienoyl)-2-(7Z,10Z-hexadecadienoyl)-3-O-beta-D-galactosyl-sn-glycerol <=> 2 H+ + 1-(9Z,12Z,15Z-octadecatrienoyl)-2-(7Z,10Z-hexadecadienoyl)-3-O-beta-D-galactosyl-sn-glycerol (rxn24771; gapfilling)
1-(9Z-octadecenoyl)-2-(7Z,10Z,13Z-hexadecatrienoyl)-3-O-beta-D-galactosyl-sn-glycerol <=> 2 H+ + 1-(9Z,12Z-octadecadienoyl)-2-(7Z,10Z,13Z-hexadecatrienoyl)-3-O-beta-D-galactosyl-sn-glycerol (rxn24773; gapfilling)
1-(9Z,12Z-octadecadienoyl)-2-(7Z,10Z,13Z-hexadecatrienoyl)-3-O-beta-D-galactosyl-sn-glycerol <=> 2 H+ + 1-(9Z,12Z,15Z-octadecatrienoyl)-2-(7Z,10Z,13Z-hexadecatrienoyl)-3-O-beta-D-galactosyl-sn-glycerol (rxn24775; gapfilling)
1-(9Z-octadecenoyl)-2-(7Z-hexadecenoyl)-3-O-beta-D-galactosyl-sn-glycerol, <=> 2 H+ + 1-(9Z-octadecenoyl)-2-(7Z,10Z-hexadecadienoyl)-3-O-beta-D-galactosyl-sn-glycerol (rxn24777; gapfilling)
1-(9Z-octadecenoyl)-2-(7Z,10Z-hexadecadienoyl)-3-O-beta-D-galactosyl-sn-glycerol <=> 2 H+ + 1-(9Z-octadecenoyl)-2-(7Z,10Z,13Z-hexadecatrienoyl)-3-O-beta-D-galactosyl-sn-glycerol (rxn24779; gapfilling)
1-(9Z,12Z-octadecadienoyl)-2-hexadecanoyl-3-O-beta-D-galactosyl-sn-glycerol <=> 2 H+ + 1-(9Z,12Z-octadecadienoyl)-2-(7Z-hexadecenoyl)-3-O-beta-D-galactosyl-sn-glycerol (rxn24781; gapfilling)
1-(9Z,12Z-octadecadienoyl)-2-(7Z-hexadecenoyl)-3-O-beta-D-galactosyl-sn-glycerol <=> 2 H+ + 1-(9Z,12Z-octadecadienoyl)-2-(7Z,10Z-hexadecadienoyl)-3-O-beta-D-galactosyl-sn-glycerol (rxn24783; gapfilling)
1-(9Z,12Z-octadecadienoyl)-2-(7Z,10Z-hexadecadienoyl)-3-O-beta-D-galactosyl-sn-glycerol <=> 2 H+ + 1-(9Z,12Z-octadecadienoyl)-2-(7Z,10Z,13Z-hexadecatrienoyl)-3-O-beta-D-galactosyl-sn-glycerol (rxn24785; gapfilling)
1-(9Z,12Z,15Z-octadecatrienoyl)-2-hexadecanoyl-3-O-beta-D-galactosyl-sn-glycerol <=> 2 H+ + 1-(9Z,12Z,15Z-octadecatrienoyl)-2-(7Z-hexadecenoyl)-3-O-beta-D-galactosyl-sn-glycerol (rxn24787; gapfilling)
1-(9Z,12Z,15Z-octadecatrienoyl)-2-(7Z-hexadecenoyl)-3-O-beta-D-galactosyl-sn-glycerol <=> 2 H+ + 1-(9Z,12Z,15Z-octadecatrienoyl)-2-(7Z,10Z-hexadecadienoyl)-3-O-beta-D-galactosyl-sn-glycerol (rxn24789; gapfilling)
1-(9Z,12Z,15Z-octadecatrienoyl)-2-(7Z,10Z-hexadecadienoyl)-3-O-beta-D-galactosyl-sn-glycerol <=> 2 H+ + 1-(9Z,12Z,15Z-octadecatrienoyl)-2-(7Z,10Z,13Z-hexadecatrienoyl)-3-O-beta-D-galactosyl-sn-glycerol (rxn24791; gapfilling)
1,2-(9Z,12Z-octadecadienoyl)-3-O-[alpha-D-galactosyl-(1->6)-O-beta-D-galactosyl]-sn-glycerol <=> 2 H+ + 1-18:3-2-18:2-digalactosyldiacylglycerol (rxn24793; gapfilling)
1-18:3-2-18:2-digalactosyldiacylglycerol <=> 2 H+ + 1,2-(9Z,12Z,15Z-octadecatrienoyl)-3-O-[alpha-D-galactosyl-(1->6)-O-beta-D-galactosyl]-sn-glycerol (rxn24795; gapfilling)
1,2-(9Z,12Z-octadecadienoyl)-3-O-[alpha-D-galactosyl-(1->6)-O-beta-D-galactosyl]-sn-glycerol <=> 2 H+ + 1-(9Z,12Z-octadecenoyl)-2-(9Z,12Z,15Z-octadecatrienoyl)-3-O-[alpha-D-galactosyl-(1->6)-O-beta-D-galactosyl]-sn-glycerol (rxn24797; gapfilling)
1-(9Z,12Z-octadecenoyl)-2-(9Z,12Z,15Z-octadecatrienoyl)-3-O-[alpha-D-galactosyl-(1->6)-O-beta-D-galactosyl]-sn-glycerol <=> 2 H+ + 1,2-(9Z,12Z,15Z-octadecatrienoyl)-3-O-[alpha-D-galactosyl-(1->6)-O-beta-D-galactosyl]-sn-glycerol (rxn24799; gapfilling)
1-18:1-2-16:0-phosphatidylglycerol <=> 2 H+ + 1-(9Z,12Z-octadecadienoyl)-2-hexadecanoyl-sn-glycero-3-phospho-(1'-sn-glycerol) (rxn24801; gapfilling)
1-(9Z,12Z-octadecadienoyl)-2-hexadecanoyl-sn-glycero-3-phospho-(1'-sn-glycerol) <=> 2 H+ + 1-(9Z,12Z,15Z-octadecatrienoyl)-2-hexadecanoyl-sn-glycero-3-phospho-(1'-sn-glycerol) (rxn24803; gapfilling)
1-(9Z,12Z-octadecadienoyl)-2-hexadecanoyl-sn-glycero-3-phospho-(1'-sn-glycerol) <=> 2 H+ + 1-(9Z,12Z-octadecadienoyl)-2-(3E-hexadecenoyl)-sn-glycero-3-phospho-(1'-sn-glycerol) (rxn24805; gapfilling)
1-(9Z,12Z,15Z-octadecatrienoyl)-2-hexadecanoyl-sn-glycero-3-phospho-(1'-sn-glycerol) <=> 2 H+ + 1-(9Z,12Z,15Z-octadecatrienoyl)-2-(3E-hexadecenoyl)-sn-glycero-3-phospho-(1'-sn-glycerol) (rxn24807; gapfilling)
H2S2O3 + Donor-H2 <=> H+ + Sulfite + H2S + Acceptor (rxn24827; gapfilling)
H2O + GTP => PPi + Precursor Z (rxn24829; gapfilling)
H2O + Precursor Z + 2 Thiocarboxylated-MPT-synthases <=> Molybdopterin + 2 MPT-Synthases (rxn24830; gapfilling)
O2 + Donor-H2 + Linoleoyl-groups <=> 2 H2O + Acceptor + Gamma-linolenoyl-groups (rxn24831; gapfilling)
Gamma-linolenoyl-groups <=> 8,11,14-Icosatrienoate (rxn24835; gapfilling)
O2 + 8,11,14-Icosatrienoate + Donor-H2 <=> 2 H2O + Arachidonate + Acceptor (rxn24837; gapfilling)
O2 + eicosatetraenoate + Donor-H2 <=> 2 H2O + Eicosapentaenoic acid + Acceptor (rxn24842; gapfilling)
2 H+ + L-Cysteine + Molybdoenzyme molybdenum cofactor <=> H2O + L-Alanine + MoOS(OH)Dtpp-mP (rxn24844; gapfilling)
2 H+ + 24-methyldesmosterol <=> (24S)-methylcholest-5-en-3beta-ol (rxn24846; gapfilling)
6-Hydroxyflavone + UDP-GLUCOSE <=> UDP + H+ + 6-O-beta-D-glucosyl-6-hydroxyflavone (rxn24847; gapfilling)
7-Hydroxyflavone + UDP-GLUCOSE <=> UDP + 7-O-beta-D-glucosyl-7-hydroxyflavone (rxn24849; gapfilling)
Malonyl-CoA + 7-O-beta-D-glucosyl-7-hydroxyflavone => CoA + 7-hydroxyflavone 7-O-(6-malonyl-beta-D-glucoside) (rxn24851; gapfilling)
Tetrathionate + Donor-H2 <=> 2 H2S2O3 + Acceptor (rxn24854; gapfilling)
Tetrathionate <=> S + Trithionate (rxn24858; gapfilling)
1-18:1-2-16:0-digalactosyldiacylglycerol <=> 2 H+ + 1-18:2-2-16:0-digalactosyldiacylglycerol (rxn24859; gapfilling)
1-18:2-2-16:0-digalactosyldiacylglycerol <=> 2 H+ + 1-18:3-2-16:0-digalactosyldiacylglycerol (rxn24861; gapfilling)
1-16:0-2-18:2-digalactosyldiacylglycerol <=> 2 H+ + 1-16:0-2-18:3-digalactosyldiacylglycerol (rxn24863; gapfilling)
1-(9Z,12Z-octadecadienoyl)-2-(9Z,12Z,15Z-octadecatrienoyl)-3-O-beta-D-galactosyl-sn-glycerol <=> 2 H+ + 1,2-(9Z,12Z,15Z-octadecatrienoyl)-3-O-beta-D-galactosyl-sn-glycerol (rxn24869; gapfilling)
1-18:3-2-18:2-monogalactosyldiacylglycerol <=> 2 H+ + 1,2-(9Z,12Z,15Z-octadecatrienoyl)-3-O-beta-D-galactosyl-sn-glycerol (rxn24871; gapfilling)
Icosanoyl-CoA <=> 2 H+ + delta5-eicosenoyl-CoA (rxn24873; gapfilling)
S + H2S <=> H+ + Polysulfides (rxn24874; gapfilling)
Palmitoyl-ACP <=> 3 H+ + Delta6-hexadecenoyl-ACPs (rxn24882; gapfilling)
O2 + Palmitoyl-ACP + Donor-H2 <=> 2 H2O + Acceptor + Palmitoleoyl-ACPs (rxn24883; gapfilling)
O2 + Palmitoyl-ACP + Donor-H2 <=> 2 H2O + Acceptor + Delta4-hexadecenoyl-ACPs (rxn24885; gapfilling)
2 H+ + Malonyl-acyl-carrierprotein- + Delta4-hexadecenoyl-ACPs <=> CO2 + ACP + 3-oxo-petroselinoyl-ACPs (rxn24887; gapfilling)
Oleate <=> 2 H+ + 18:2delta9cis,12trans (rxn24889; gapfilling)
18:2delta9cis,12trans => 9-hydroxy-18:2delta10trans,12trans (rxn24890; gapfilling)
Cu:pyrimidine-2,6-bis(thiocarboxylate) radical + trichloromethyl radical => trichloromethylthioester of Cu:pyrimidine-2,6-bis(thiocarboxylate) (rxn24892; gapfilling)
H2O + trichloromethylthioester of Cu:pyrimidine-2,6-bis(thiocarboxylate) <=> 2 H+ + Cl- + trichloromethanethiol + Cu:pyrimidine-2-thiocarboxylate, 6-carboxylate (rxn24893; gapfilling)
trichloromethanethiol <=> Cl- + carbon chlorosulfide (rxn24894; gapfilling)
H2S + carbon chlorosulfide <=> H+ + 2 Cl- + Carbon disulfide (rxn24895; gapfilling)
H2O + carbon chlorosulfide <=> 2 H+ + 2 Cl- + Carbonyl sulfide (rxn24896; gapfilling)
trichloromethyl radical + Donor-H2 <=> 2 H+ + Chloroform + Acceptor (rxn24898; gapfilling)
NADPH + H+ + Emodin => H2O + NADP + Chrysophanol (rxn24899; gapfilling)
trichloromethyl radical + Donor-H2 <=> 3 H+ + Cl- + Acceptor + dichlorocarbene (rxn24901; gapfilling)
H2O + dichlorocarbene <=> H+ + 2 Cl- + CO (rxn24902; gapfilling)
2 H2O + dichlorocarbene <=> Formate + 3 H+ + 2 Cl- (rxn24903; gapfilling)
H2O + PROTEIN-C-TERMINAL-S-FARNESYL-L-CYSTEINE <=> H+ + Methanol + PROTEIN-C-TERMINAL-S-ETC-CYSTEINE (rxn24904; gapfilling)
H+ + Methyl chloride <=> Cl- + Methane (rxn24905; gapfilling)
Linoleate => 2 H+ + calendate (rxn24906; gapfilling)
Linoleate => 2 H+ + alpha-Eleostearic acid (rxn24908; gapfilling)
Farnesyldiphosphate <=> PPi + Copaene (rxn24910; gapfilling)
Farnesyldiphosphate <=> PPi + (+)-beta-barbatene (rxn24913; gapfilling)
Farnesyldiphosphate => PPi + beta-acoradiene (rxn24914; gapfilling)
(-)-alpha-Cuprenene => 2 H+ + (-)-cuparene (rxn24916; gapfilling)
Farnesyldiphosphate => PPi + alpha-Chamigrene (rxn24917; gapfilling)
Farnesyldiphosphate => PPi + delta-cuprenene (rxn24918; gapfilling)
Farnesyldiphosphate => PPi + beta-Elemene (rxn24919; gapfilling)
UDP-galactose + D-chiro-Inositol <=> UDP + H+ + 2-O-alpha-D-galactopyranosyl-D-chiro-inositol (rxn24921; gapfilling)
2-O-alpha-D-galactopyranosyl-D-chiro-inositol + Galactosides <=> O-alpha-D-galactopyranosyl-(1->6)-O-alpha-D-galactopyranosyl-(1->2)-1D-chiro-inositol (rxn24922; gapfilling)
O-alpha-D-galactopyranosyl-(1->6)-O-alpha-D-galactopyranosyl-(1->2)-1D-chiro-inositol + Galactosides <=> fagopyritol B3 (rxn24923; gapfilling)
UDP-galactose + D-chiro-Inositol <=> UDP + H+ + O-alpha-D-galactopyranosyl-(1->3)-1D-chiro-inositol (rxn24924; gapfilling)
O-alpha-D-galactopyranosyl-(1->3)-1D-chiro-inositol + Galactosides <=> O-alpha-D-galactopyranosyl-(1->6)-O-alpha-D-galactopyranosyl-(1->3)-1D-chiro-inositol (rxn24925; gapfilling)
O-alpha-D-galactopyranosyl-(1->6)-O-alpha-D-galactopyranosyl-(1->3)-1D-chiro-inositol + Galactosides <=> O-alpha-D-galactopyranosyl-(1->6)-O-alpha-D-galactopyranosyl-(1->6)-O-alpha-D-galactopyranosyl-(1->3)-1D-chiro-inositol (rxn24926; gapfilling)
H2O + N-Ribosylnicotinamide <=> H+ + Nicotinamide + RIBOSE (rxn24927; gapfilling)
H+ + Niacin + D-ribulose-1-P <=> Phosphate + Nicotinate D-ribonucleoside (rxn24928; conditional)
  requires: Nicotinate phosphoribosyltransferase (EC 2.4.2.11)
H2O + Nicotinate ribonucleotide => H+ + ribose-5-phosphate + Niacin (rxn24929; gapfilling)
ADP + Phosphate + 2 H+ + Oxalosuccinate <=> H2O + ATP + CO2 + 2-Oxoglutarate (rxn24940; gapfilling)
(3S)-3-Hydroxycyclocitral + UDP-GLUCOSE <=> UDP + H+ + Picrocrocin (rxn24954; gapfilling)
13(S)-HPODE <=> H2O + (9Z,11E,1'E)-12-(1'-hexenyloxy)-9,11-dodecadienoic acid (rxn24964; gapfilling)
(2Z)-5-oxohex-2-enedioate <=> 2-Hydroxymuconate (rxn24985; gapfilling)
Farnesyldiphosphate <=> PPi + alpha-Cubebene (rxn24999; gapfilling)
Farnesyldiphosphate <=> PPi + beta-copaene (rxn25000; gapfilling)
Farnesyldiphosphate => PPi + seli-3,7(11)-diene (rxn25002; gapfilling)
Farnesyldiphosphate => PPi + guaia-6,9-diene (rxn25003; gapfilling)
Farnesyldiphosphate <=> PPi + longicyclene (rxn25004; gapfilling)
Farnesyldiphosphate => PPi + beta-Gurjunene (rxn25006; gapfilling)
NAD + H+ + Propionyl-CoA + ETF-Oxidized <=> NADH + Acrylyl-CoA + ETF-Reduced (rxn25007; gapfilling)
Geranyldiphosphate => PPi + (-)-2-carene (rxn25011; gapfilling)
NAD + DIHYDROLIPOYL-GCVH <=> NADH + H+ + PROTEIN-LIPOYLLYSINE (rxn25042; gapfilling)
O2 + Acetone + Reduced-Flavoproteins <=> H2O + H+ + Acetol + Oxidized-Flavoproteins (rxn25044; gapfilling)
NADPH + O2 + Acetol => H2O + NADP + Acetate + Formaldehyde (rxn25048; gapfilling)
NAD + 2-HYDROXYGLUTARIC_ACID <=> NADH + 2-Oxoglutarate + H+ (rxn25052; gapfilling)
H2O + Thymine + Acceptor <=> H+ + 5-Methylbarbiturate + Donor-H2 (rxn25053; gapfilling)
(6E,8Z,11Z,14Z)-(5s)-5-hydroperoxycosa-6,8,11,14-tetraenoate => H2O + LTA4 (rxn25054; gapfilling)
2 H+ + Benzylsuccinyl-CoA + 2 ETF-Oxidized <=> E-Phenylitaconyl-CoA + 2 ETF-Reduced (rxn25055; gapfilling)
Lipoyl-AMP + Lipoyl-Protein <=> AMP + Lipoyl-Protein-N6-lipoyllysine (rxn25056; gapfilling)
O2 + 2-Oxoglutarate + Protein N6-methyl-L-lysine <=> CO2 + Succinate + Formaldehyde + Protein-L-lysine (rxn25057; gapfilling)
O2 + L-Tryptophan => N-Formyl-L-kynurenine (rxn25059; gapfilling)
H2O + Ox-Thioredoxin + Protein-L-methionine <=> Protein-L-Methionine-S-Oxides + Red-Thioredoxin (rxn25060; gapfilling)
3-aminomethylindole => L-Tryptophan (rxn25070; gapfilling)
S-Adenosyl-L-methionine + 3-aminomethylindole <=> S-Adenosyl-homocysteine + H+ + MAMI (rxn25071; gapfilling)
S-Adenosyl-L-methionine + MAMI => S-Adenosyl-homocysteine + H+ + Gramine (rxn25072; gapfilling)
13-Hydroxylupinine + Tiglyl-CoA => CoA + 13-[(E)-2-methylcrotonoyl]oxylupanine (rxn25076; gapfilling)
O2 + 2 H+ + (+)-sesamolinol => 2 H2O + (+)-sesamolin (rxn25084; gapfilling)
O2 + 2 H+ + (+)-sesamin => H2O + (+)-sesamolin (rxn25085; gapfilling)
Feruloyl-CoA + Serotonin => CoA + H+ + ferulic acid serotonin amide (rxn25095; gapfilling)
2 1-O,6-O-Digalloyl-beta-D-glucose <=> 1-O,2-O,6-O-Trigalloyl-beta-D-glucose + 6-O-galloylglucose (rxn25103; gapfilling)
O2 + 2 H+ + Pentagalloyl-beta-D-glucose <=> 2 H2O + Eugeniin (rxn25104; gapfilling)
S-Adenosyl-L-methionine + beta-peltatin <=> S-Adenosyl-homocysteine + H+ + beta-Peltatin A methyl ether (rxn25114; gapfilling)
O2 + 2 H+ + beta-Peltatin A methyl ether => H2O + 6-methoxypodophyllotoxin (rxn25116; gapfilling)
O2 + H+ + PNP + NADH-P-OR-NOP <=> H2O + Nitrite + Chinone + NAD-P-OR-NOP (rxn25117; gapfilling)
H2O + ethylphosphate <=> Phosphate + Ethanol (rxn25123; gapfilling)
H2O + Purine <=> 3 H+ + 8-hydroxypurine (rxn25126; gapfilling)
H2O + Purine => 2 H+ + HYXN (rxn25128; gapfilling)
H2O + 5-formyl-3-hydroxy-2-methylpyidine-4-carboxylate => 3 H+ + 3-Hydroxy-2-methylpyridine-4,5-dicarboxylate (rxn25129; gapfilling)
2 H+ + cobalt-precorrin-8x <=> Cobyrinate (rxn25132; gapfilling)
H2O + adenosylcobalamin 5'-phosphate <=> Phosphate + Calomide (rxn25133; gapfilling)
L-ARABINOSE + NAD-P-OR-NOP <=> H+ + L-Arabinono-1,4-lactone + NADH-P-OR-NOP (rxn25137; gapfilling)
H2O + 2,5-Dioxopentanoate + NAD-P-OR-NOP <=> 2-Oxoglutarate + 2 H+ + NADH-P-OR-NOP (rxn25138; gapfilling)
NADP + D-ARABINOSE <=> NADPH + H+ + D-Arabinono-1,4-lactone (rxn25140; gapfilling)
L-Sorbosone <=> L-sorbosone 2,6-lactone (rxn25141; gapfilling)
L-Sorbosone => L-sorbosone 1,4-lactone (rxn25142; gapfilling)
Acceptor + L-sorbosone 1,4-lactone <=> L-Ascorbate + H+ + Donor-H2 (rxn25143; gapfilling)
L-Sorbose + Acceptor <=> L-Sorbosone + Donor-H2 (rxn25145; gapfilling)
L-xylo-hex-3-ulono-1,4-lactone <=> L-Ascorbate + H+ (rxn25147; gapfilling)
NADPH + H+ + dihydrogeranylgeranyl-bacteriopheophytin => NADP + tetrahydrogeranylgeranyl-bacteriopheophytin (rxn25158; gapfilling)
NADPH + 13(1)-Hydroxy-Mg-protoporphyrin IX 13-monomethyl ester => NADP + 3 H+ + 13(1)-Oxo-Mg-protoporphyrin IX 13-monomethyl ester (rxn25161; gapfilling)
H2O + Octanoyl-CoA + Isopenicillin N => CoA + H+ + L-2-Aminoadipate + Penicillin K (rxn25166; gapfilling)
O2 + 3-methyl-4-nitrocatechol => H+ + 2-hydroxy-5-nitro-6-oxohepta-2,4-dienoate (rxn25173; gapfilling)
H2O + 2-hydroxy-5-nitro-6-oxohepta-2,4-dienoate => Acetate + H+ + 2-hydroxy-5-nitropenta-2,4-dienoate (rxn25174; gapfilling)
4-hydroxylaminotoluene => 2-amino-5-methylphenol (rxn25176; gapfilling)
2-amino-5-methyl-muconate semialdehyde => H2O + H+ + 5-methyl-picolinate (rxn25177; gapfilling)
H2O + NAD + 2-amino-5-methyl-muconate semialdehyde <=> NADH + 2 H+ + 2-amino-5-methyl-muconate (rxn25178; gapfilling)
O2 + 2-amino-5-methylphenol => 2-amino-5-methyl-muconate semialdehyde (rxn25179; gapfilling)
NADPH + H+ + 1-chloro-4-nitrosobenzene <=> NADP + 1-chloro-4-hydroxylaminobenzene (rxn25181; gapfilling)
1-chloro-4-hydroxylaminobenzene => 2-amino-5-chlorophenol (rxn25182; gapfilling)
O2 + 2-amino-5-chlorophenol => 2-amino-5-chloromuconate semialdehyde (rxn25183; gapfilling)
H2O + NAD + 2-amino-5-chloromuconate semialdehyde <=> NADH + 2 H+ + 2-amino-5-chloromuconate (rxn25184; gapfilling)
H2O + 2-amino-5-chloromuconate <=> NH3 + 2-hydroxy-5-chloromuconate (rxn25185; gapfilling)
H2O + 2-amino-5-methyl-muconate => NH3 + 2-Oxo-5-methyl-cis-muconate (rxn25187; gapfilling)
H+ + 2-Oxo-5-methyl-cis-muconate => CO2 + 2-oxo-4-hexenoate (rxn25188; gapfilling)
H2O + 2-oxo-4-hexenoate <=> 2 H+ + 2-oxo-4-hydroxyhexanoate (rxn25189; gapfilling)
2 H+ + 2-oxo-4-hydroxyhexanoate <=> Pyruvate + Propanal (rxn25190; gapfilling)
2-Hydroxymuconate <=> (3Z)-2-oxohex-3-enedioate (rxn25191; gapfilling)
3-Phosphoglycerate + NDP-alpha-D-glucoses <=> 2-O-(alpha-D-Glucopyranosyl)-3-phospho-D-glycerate + Nucleoside-Diphosphates (rxn25196; gapfilling)
O2 + p-Hydroxybenzaldehyde + Reduced-Flavoproteins <=> H2O + H+ + Protocatechualdehyde + Oxidized-Flavoproteins (rxn25202; gapfilling)
NADPH + H+ + (3R,5R)-clavaldehyde <=> NADP + Clavulanate (rxn25218; gapfilling)
Alliin <=> Dehydroalanine + allylsulfenate (rxn25219; gapfilling)
H2O + PRENSCO <=> NH3 + Pyruvate + 1-propenylsulfenate (rxn25225; gapfilling)
1-propenylsulfenate <=> Thiopropanal S-oxide (rxn25227; gapfilling)
2 1-propenylsulfenate <=> H2O + thiosulfinate (rxn25228; gapfilling)
H2O + O2 + 3-(Ethylthio)alanine <=> H2O2 + 3-(ethylsulfinyl)-L-alanine (rxn25229; gapfilling)
H2O + 3-(ethylsulfinyl)-L-alanine <=> NH3 + Pyruvate + ethylsulfenate (rxn25230; gapfilling)
2 H+ + 3-(Ethylthio)alanine => L-Cysteine + Bimethyl (rxn25232; gapfilling)
4 O2 + CoA + 2 ACP + 8-Methyl-6-nonenoic acid => 3 H2O + H+ + Isobutyryl-CoA + 2 Malonyl-acyl-carrierprotein- (rxn25238; gapfilling)
Farnesyldiphosphate => PPi + (Z,E)-alpha-farnesene (rxn25240; gapfilling)
ATP + L-Glutamate + 2-Propanamine => ADP + Phosphate + H+ + GIPA (rxn25245; gapfilling)
O2 + H+ + GIPA + NADH-P-OR-NOP <=> H2O + GALO + NAD-P-OR-NOP (rxn25246; gapfilling)
H2O + GALO <=> L-Glutamate + L-2-aminopropan-1-ol (rxn25249; gapfilling)
L-2-aminopropan-1-ol + NAD-P-OR-NOP <=> H+ + L-2-aminopropionaldehyde + NADH-P-OR-NOP (rxn25250; gapfilling)
L-2-aminopropan-1-ol => NH3 + Propanal (rxn25253; gapfilling)
H2O + L-2-aminopropionaldehyde + NAD-P-OR-NOP <=> L-Alanine + 2 H+ + NADH-P-OR-NOP (rxn25254; gapfilling)
H2O + Propanal + NAD-P-OR-NOP <=> 2 H+ + Propionate + NADH-P-OR-NOP (rxn25257; gapfilling)
H2O + H+ + Malonyl-CoA + 1-Pyrroline-5-carboxylate => CoA + CO2 + (2S,5S)-trans-Carboxymethylproline (rxn25258; gapfilling)
ATP + (2S,5S)-trans-Carboxymethylproline => PPi + AMP + H+ + (3S,5S)-Carbapenam-3-carboxylate (rxn25259; gapfilling)
O2 + 2-Oxoglutarate + (3S,5S)-Carbapenam-3-carboxylate => H2O + CO2 + Succinate + 1-Carbapen-2-em-3-carboxylic acid (rxn25260; gapfilling)
(3S,5S)-Carbapenam-3-carboxylate <=> (3S,5R)-carbapenam (rxn25261; gapfilling)
(3S,5R)-carbapenam => 2 H+ + 1-Carbapen-2-em-3-carboxylic acid (rxn25262; gapfilling)
H2O + L-Glutamate + GDP-4-dehydro-D-rhamnose <=> 2-Oxoglutarate + 2 H+ + 4-amino-4,6-dideoxy-D-mannose (rxn25263; gapfilling)
2 H+ + GDP-4-dehydro-D-rhamnose <=> H2O + GDP-4-dehydro-3,6-dideoxymannose (rxn25264; gapfilling)
H+ + GDP-4-dehydro-3,6-dideoxymannose + NADH-P-OR-NOP <=> GDP-L-colitose + NAD-P-OR-NOP (rxn25265; gapfilling)
(2S)-Methylsuccinyl-CoA <=> 2 H+ + Mesaconyl-CoA (rxn25269; gapfilling)
H2O + Mesaconyl-CoA <=> (2R,3S)-beta-methylmalyl-CoA (rxn25270; gapfilling)
(2R,3S)-beta-methylmalyl-CoA <=> Glyoxalate + Propionyl-CoA (rxn25271; gapfilling)
Succinyl-CoA + D-Citramalate <=> Succinate + (R)-citramalyl-CoA (rxn25272; gapfilling)
ATP + NADPH + CoA + H+ + Hydracrylic acid => H2O + NADP + PPi + AMP + Propionyl-CoA (rxn25273; gapfilling)
UDPMurAc(oyl-L-Ala-D-gamma-Glu-L-Lys-D-Ala-D-Ala) + di-trans,poly-cis-Undecaprenyl phosphate <=> UMP + N-acetylmuramoyl-L-alanyl-gamma-D-glutamyl-L-lysyl- D-alanyl-D-alanine-diphosphoundecaprenol (rxn25274; gapfilling)
UDP-N-acetylglucosamine + N-acetylmuramoyl-L-alanyl-gamma-D-glutamyl-L-lysyl- D-alanyl-D-alanine-diphosphoundecaprenol <=> UDP + H+ + GlcNAc-(1->4)-MurNAc(oyl-L-Ala-gamma-D-Glu-L-Lys-D-Ala-D-Ala)-diphosphoundecaprenol (rxn25276; gapfilling)
2-methyl-trans-aconitate <=> cis-2-Methylaconitate (rxn25278; gapfilling)
(2S,3S)-2-hydroxybutane-1,2,3-tricarboxylate <=> H2O + 2-methyl-trans-aconitate (rxn25279; gapfilling)
S-Adenosyl-L-methionine + Coniine <=> S-Adenosyl-homocysteine + H+ + (+)-N-Methylconiine (rxn25281; gapfilling)
H2O + O2 + L-Phenylalanine + H+ => CO2 + NH3 + H2O2 + alpha-Tolualdehyde (rxn25282; gapfilling)
UDPglucuronate + Caryophyllin <=> UDP + H+ + Oleanoic acid 3-O-glucuronide (rxn25286; gapfilling)
UDP-galactose + Oleanoic acid 3-O-glucuronide <=> UDP + H+ + oleanolate 3-beta-D-glucuronoside-(3,1)-galactoside (rxn25288; gapfilling)
Oleanoic acid 3-O-glucuronide + UDP-GLUCOSE => UDP + oleanolate 3-beta-D-glucuronoside-28-glucoside (rxn25289; gapfilling)
UDP-galactose + oleanolate 3-beta-D-glucuronoside-28-glucoside <=> UDP + H+ + oleanolate 3-beta-D-glucuronoside-(3,1)-galactoside-28-glucoside (rxn25292; gapfilling)
oleanolate 3-beta-D-glucuronoside-(3,1)-galactoside + UDP-GLUCOSE => UDP + oleanolate 3-beta-D-glucuronoside-(3,1)-galactoside-28-glucoside (rxn25293; gapfilling)
oleanolate-3-beta-D-glucuronoside-(3,1)-galactoside-(4,1)-glucoside + UDP-GLUCOSE => UDP + oleanolate-3-beta-D-glucuronoside-(3,1)-galactoside-(4,1)-glucoside-28-glucoside (rxn25295; gapfilling)
oleanolate 3-beta-D-glucuronoside-(3,1)-galactoside-28-glucoside + UDP-GLUCOSE <=> UDP + H+ + oleanolate-3-beta-D-glucuronoside-(3,1)-galactoside-(4,1)-glucoside-28-glucoside (rxn25297; gapfilling)
oleanolate 3-beta-D-glucuronoside-(3,1)-galactoside + UDP-GLUCOSE <=> UDP + H+ + oleanolate-3-beta-D-glucuronoside-(3,1)-galactoside-(4,1)-glucoside (rxn25299; gapfilling)
2-Hydroxyethylphosphonate + Methylcobalamin <=> H+ + Vitamin B12r + 2-Hydroxypropylphosphonate (rxn25301; gapfilling)
Gypsogenin + UDP-GLUCOSE => UDP + gypsogenin-28-beta-D-glucoside (rxn25302; gapfilling)
gypsogenate + UDP-GLUCOSE => UDP + gypsogenate-28-beta-D-glucoside (rxn25304; gapfilling)
16-alpha-hydroxygypsogenate + UDP-GLUCOSE => UDP + 16-alpha--hydroxygypsogenic acid-28-beta-D-glucoside (rxn25306; gapfilling)
S-Adenosyl-L-methionine + Phloroglucinol <=> S-Adenosyl-homocysteine + H+ + 3,5-Dihydroxyanisole (rxn25310; gapfilling)
S-Adenosyl-L-methionine + 3,5-Dihydroxyanisole <=> S-Adenosyl-homocysteine + H+ + 1-Hydroxy-3,5-dimethoxybenzene (rxn25311; gapfilling)
S-Adenosyl-L-methionine + 1-Hydroxy-3,5-dimethoxybenzene <=> S-Adenosyl-homocysteine + H+ + 1,3,5-trimethoxybenzene (rxn25312; gapfilling)
CPD0-971 <=> Truncated-Limit-Dextrins (rxn25313; gapfilling)
Phosphate + CPD0-1027 <=> Glucose-1-phosphate (rxn25316; gapfilling)
2 (1R,6S)-6-Amino-5-oxocyclohex-2-ene-1-carboxylate => 2 H2O + 2 H+ + (1R,6R)-1,2,5,5a,6,7-hexahydrophenazine-1,6-dicarboxylate (rxn25317; gapfilling)
2-beta,3-beta-Dihydroxyolean-12-ene-23,28-dioic acid + UDP-GLUCOSE <=> UDP + Medicagenate-Monoglucosides (rxn25318; gapfilling)
(3-beta,4-alpha)-3,23-Dihydroxyolean-12-en-28-oic acid + UDP-GLUCOSE <=> UDP + Hederagenin-Monoglucosides (rxn25319; gapfilling)
(Hydroxymethylphenyl)succinyl-CoA + Acceptor <=> Benzoylsuccinyl-CoA + Donor-H2 (rxn25328; gapfilling)
7-hydroxy-4'5'-dimethoxyisoflavone => 2',7-dihydroxy-4',5'-dimethoxyisoflavone (rxn25332; gapfilling)
S-Adenosyl-L-methionine + 2',7-dihydroxy-4',5'-dimethoxyisoflavone <=> S-Adenosyl-homocysteine + H+ + 7-Hydroxy-2',4',5'-trimethoxyisoflavone (rxn25334; gapfilling)

These steps belong to the pathway Other reactions. (part 26 of 37)